Pathway figure: Proposed working model: POPX2 regulates the TAK1-IKK-NFKB pathway during DNA-damage-induced apoptosis
Paper: POPX2 phosphatase regulates apoptosis through the TAK1-IKK-NF-κB pathway. Ting Weng, et al. Cell Death Dis. 2017 Sep;8(9):e3051. PMC5636987, F6
Automatic matches of the figure's words to Homo sapiens gene names (unchecked): TRAF6, ATM, TAB2, TAB3, TAB1

Caption: Proposed working model: POPX2 regulates the TAK1-IKK-NF-κB pathway during DNA-damage-induced apoptosis. DNA damage stimulates the activation and translocation of ATM to the cytosol, which promotes the formation of a complex containing TRAF, TAK1 and its binding proteins. TAK1 is activated as a consequence. Activated TAK1 then activates downstream signaling pathway through the IKK complex resulting in upregulation of NF-κB-mediated transcription for anti-apoptotic genes. POPX2, by acting directly on TAK1, impedes the activation of TAK1. As a result, downstream anti-apoptotic activities in response to DNA damage are inhibited
